# Autophagy-vesicle nucleation/elongation/maturation, sequestosome-1-like receptor
KEGG network element N01716, Homo sapiens
Type: Reference

## Definition
Ubiquitinated_protein == (SQSTM1,NBR1,OPTN,CALCOCO2,TAX1BP1,WDFY3) == LC3-II

## Steps
1) Ubiquitinated_protein (UBA52, RPS27A, UBB, UBC) forms a complex with (SQSTM1,NBR1,OPTN,CALCOCO2,TAX1BP1,WDFY3).
2) (SQSTM1,NBR1,OPTN,CALCOCO2,TAX1BP1,WDFY3) forms a complex with LC3-II ((MAP1LC3A, MAP1LC3B, MAP1LC3B2, MAP1LC3C)+Phosphatidylethanolamine).

## Metabolites
  Phosphatidylethanolamine (C00350)

## Genes
  UBA52; ubiquitin A-52 residue ribosomal protein fusion product 1 (GeneID 7311)
  RPS27A; ribosomal protein S27a (GeneID 6233)
  UBB; ubiquitin B (GeneID 7314)
  UBC; ubiquitin C (GeneID 7316)
  SQSTM1; sequestosome 1 (GeneID 8878)
  NBR1; NBR1 autophagy cargo receptor (GeneID 4077)
  OPTN; optineurin (GeneID 10133)
  CALCOCO2; calcium binding and coiled-coil domain 2 (GeneID 10241)
  TAX1BP1; Tax1 binding protein 1 (GeneID 8887)
  WDFY3; WD repeat and FYVE domain containing 3 (GeneID 23001)
  MAP1LC3A; microtubule associated protein 1 light chain 3 alpha (GeneID 84557)
  MAP1LC3B; microtubule associated protein 1 light chain 3 beta (GeneID 81631)
  MAP1LC3B2; microtubule associated protein 1 light chain 3 beta 2 (GeneID 643246)
  MAP1LC3C; microtubule associated protein 1 light chain 3 gamma (GeneID 440738)

## Network maps
  Autophagy (nt06532)

## Pathways
  Autophagy - animal (hsa04140)

## References
  Ma S et al. SQSTM1/p62: A Potential Target for Neurodegenerative Disease. ACS Chem Neurosci 10:2094-2114 (2019) doi:10.1021/acschemneuro.8b00516
  Jeong SJ et al. p62/SQSTM1 and Selective Autophagy in Cardiometabolic Diseases. Antioxid Redox Signal 31:458-471 (2019) doi:10.1089/ars.2018.7649
  Farre JC and Subramani S. Mechanistic insights into selective autophagy pathways: lessons from yeast. Nat Rev Mol Cell Biol 17:537-52 (2016) doi:10.1038/nrm.2016.74
  Kirkin V and Rogov VV. A Diversity of Selective Autophagy Receptors Determines the Specificity of the Autophagy Pathway. Mol Cell 76:268-285 (2019) doi:10.1016/j.molcel.2019.09.005
